MNXR201492: reaction in the MetaNetX namespace

Reaction: L-lysyl-[protein] + 2''-O-hexanoyl-ADP-D-ribose + nicotinamide = N(6)-hexanoyl-L-lysyl-[protein] + NAD(+) + H2O
Not balanced or not checked.

The same reaction in each source database:
- Rhea 70639: N(6)-hexanoyl-L-lysyl-[protein] + NAD(+) + H2O = 2''-O-hexanoyl-ADP-D-ribose + nicotinamide + L-lysyl-[protein]
